WIPI1 (WD repeat domain, phosphoinositide interacting 1)
Signalling relations curated in SPIKE. Organism: Homo sapiens.

- Interacts with: PPA1 (Y2H) [PMID 16169070]; PKP1 (IP) [PMID 20562859]; KCTD15 (Y2H) [PMID 16169070]; Isolation Membrane [PMID 15602573, 17618624, 19590496, 20639694]; PI3P [PMID 17618624]; LGALS7 (IP) [PMID 20562859]; ATG2A (IP) [PMID 20562859]